# Glutathione peroxidase 7 (gene GPX7, UniProt A6QLY2, BMDBP01266)

Organism: Bos taurus
Type: enzyme
EC: 5.3.4.1
General function: Posttranslational modification, protein turnover, chaperones

## Associated metabolites
Glutathione